Peptidoglycan biosynthesis in Shewanella baltica (strain OS195)

Class: Cell wall biogenesis

Member: D-alanine--D-alanine ligase, gene ddl (Sbal195_2090), UniProt A9L0H9, EC 6.3.2.4
  2 D-alanine + ATP = D-alanyl-D-alanine + ADP + phosphate + H(+) [RHEA:11224]
  Cofactors: Mg(2+), Mn(2+)
  Location: Cytoplasm
  Function: Cell wall formation.
  Evidence for the pathway: by sequence model
Member: Phospho-N-acetylmuramoyl-pentapeptide-transferase, gene mraY (Sbal195_0410), UniProt A9KY26, EC 2.7.8.13
  UDP-N-acetyl-alpha-D-muramoyl-L-alanyl-gamma-D-glutamyl-meso-2,6-diaminopimeloyl-D-alanyl-D-alanine + di-trans,octa-cis-undecaprenyl phosphate = di-trans,octa-cis-undecaprenyl diphospho-N-acetyl-alpha-D-muramoyl-L-alanyl-D-glutamyl-meso-2,6-diaminopimeloyl-D-alanyl-D-alanine + UMP [RHEA:28386]
  Cofactors: Mg(2+)
  Location: Cell inner membrane; Multi-pass membrane protein
  Function: Catalyzes the initial step of the lipid cycle reactions in the biosynthesis of the cell wall peptidoglycan: transfers peptidoglycan precursor phospho-MurNAc-pentapeptide from UDP-MurNAc-pentapeptide onto the lipid carrier undecaprenyl phosphate, yielding undecaprenyl-pyrophosphoryl-MurNAc-pentapeptide, known as lipid I.
  Evidence for the pathway: by sequence model
Member: UDP-N-acetylglucosamine 1-carboxyvinyltransferase, gene murA (Sbal195_0728), UniProt A9L107, EC 2.5.1.7
  phosphoenolpyruvate + UDP-N-acetyl-alpha-D-glucosamine = UDP-N-acetyl-3-O-(1-carboxyvinyl)-alpha-D-glucosamine + phosphate [RHEA:18681]
  Location: Cytoplasm
  Evidence for the pathway: by sequence model
Member: UDP-N-acetylenolpyruvoylglucosamine reductase, gene murB (Sbal195_0183), UniProt A9KW85, EC 1.3.1.98
  UDP-N-acetyl-alpha-D-muramate + NADP(+) = UDP-N-acetyl-3-O-(1-carboxyvinyl)-alpha-D-glucosamine + NADPH + H(+) [RHEA:12248]
  Cofactors: FAD
  Location: Cytoplasm
  Evidence for the pathway: by sequence model
Member: UDP-N-acetylmuramate--L-alanine ligase, gene murC (Sbal195_0414), UniProt A9KY30, EC 6.3.2.8
  UDP-N-acetyl-alpha-D-muramate + L-alanine + ATP = UDP-N-acetyl-alpha-D-muramoyl-L-alanine + ADP + phosphate + H(+) [RHEA:23372]
  Location: Cytoplasm
  Function: Cell wall formation.
  Evidence for the pathway: by sequence model
Member: UDP-N-acetylglucosamine--N-acetylmuramyl-(pentapeptide) pyrophosphoryl-undecaprenol N-acetylglucosamine transferase, gene murG (Sbal195_0413), UniProt A9KY29, EC 2.4.1.227
  di-trans,octa-cis-undecaprenyl diphospho-N-acetyl-alpha-D-muramoyl-L-alanyl-D-glutamyl-meso-2,6-diaminopimeloyl-D-alanyl-D-alanine + UDP-N-acetyl-alpha-D-glucosamine = di-trans,octa-cis-undecaprenyl diphospho-[N-acetyl-alpha-D-glucosaminyl-(1->4)]-N-acetyl-alpha-D-muramoyl-L-alanyl-D-glutamyl-meso-2,6-diaminopimeloyl-D-alanyl-D-alanine + UDP + H(+) [RHEA:31227]
  Location: Cell inner membrane; Peripheral membrane protein; Cytoplasmic side
  Function: Cell wall formation. Catalyzes the transfer of a GlcNAc subunit on undecaprenyl-pyrophosphoryl-MurNAc-pentapeptide (lipid intermediate I) to form undecaprenyl-pyrophosphoryl-MurNAc-(pentapeptide)GlcNAc (lipid intermediate II).
  Evidence for the pathway: by sequence model
Member: Glutamate racemase, gene murI (Sbal195_0181), UniProt A9KW83, EC 5.1.1.3
  L-glutamate = D-glutamate [RHEA:12813]
  Function: Provides the (R)-glutamate required for cell wall biosynthesis.
  Evidence for the pathway: by sequence model
